# Formate dehydrogenase-O iron-sulfur subunit (fdoH, b3893, UniProt P0AAJ5); also called Aerobic formate dehydrogenase iron-sulfur subunit, FDH-Z subunit beta, Formate dehydrogenase-O subunit beta

Organism: Escherichia coli K-12 MG1655
Location: Cell membrane; Single-pass membrane protein
General function: Involved in electron carrier activity
Specific function: Allows to use formate as major electron donor during aerobic respiration. The beta chain is an electron transfer unit containing 4 cysteine clusters involved in the formation of iron- sulfur centers. Electrons are transferred from the gamma chain to the molybdenum cofactor of the alpha subunit

## Pathways
N-oxide electron transfer (PW001889); dimethyl sulfoxide electron transfer (PW001892); Glyoxylate and dicarboxylate metabolism (ec00630)

## Reactions
Formic acid + menaquinone-8 + Electron + Hydrogen ion => Carbon dioxide + Hydrogen ion + Menaquinol 8

## Metabolites
Carbon dioxide; Formic acid; Hydrogen ion; Menaquinol 8; NAD; NADH; Ubiquinol-8; Ubiquinone-8

## Gene Ontology
Component: cell part; integral to membrane; intrinsic to membrane; membrane part
Function: binding; catalytic activity; electron carrier activity; formate dehydrogenase activity; iron-sulfur cluster binding; metal cluster binding; oxidoreductase activity; oxidoreductase activity, acting on the aldehyde or oxo group of donors; oxidoreductase activity, acting on the aldehyde or oxo group of donors, NAD or NADP as acceptor
Process: cellular metabolic process; cellular respiration; energy derivation by oxidation of organic compounds; generation of precursor metabolites and energy; metabolic process

## References
PMID 8522521, PMID 9852007, PMID 9278503, PMID 16738553, PMID 8346018